Compound: (R)-Canadine
KEGG compound C11818

## Properties
* Formula: C20H21NO4
* Exact mass: 339.1471
* Mol weight: 339.38

## Reactions
* (R)-Canadine + 2 NADP+ <=> Berberine + 2 NADPH + 2 H+ (R07169, EC 1.5.1.31)

## Pathways
* Isoquinoline alkaloid biosynthesis (map00950)
* Biosynthesis of secondary metabolites (map01110)

## Classification
* Phytochemical compounds > Alkaloids > Alkaloids derived from tyrosine > Isoquinoline alkaloids

## Cross-references
* CAS: 2086-96-6
* PubChem: 13982
* NIKKAJI: J9.574E
